RHEA:85347: FAD + H2O2 = 6-hydroxy-FAD + H2O

Participants:
- FAD [FAD(3−)]: CHEBI:57692; formula C27H30N9O15P2, charge -3; SMILES Cc1cc2nc3c(=O)[n-]c(=O)nc-3n(C[C@H](O)[C@H](O)[C@H](O)COP(=O)([O-])OP(=O)([O-])OC[C@H]3O[C@@H](n4cnc5c(N)ncnc54)[C@H](O)[C@@H]3O)c2cc1C
- H2O2 [hydrogen peroxide]: CHEBI:16240; formula H2O2, charge 0; SMILES OO
- 6-hydroxy-FAD [6-hydroxy-FAD(3−)]: CHEBI:60470; formula C27H30N9O16P2, charge -3; SMILES Cc1cc2c(nc3c(=O)[n-]c(=O)nc-3n2C[C@H](O)[C@H](O)[C@H](O)COP(=O)([O-])OP(=O)([O-])OC[C@H]2O[C@@H](n3cnc4c(N)ncnc43)[C@H](O)[C@@H]2O)c(O)c1C
- H2O [water]: CHEBI:15377; formula H2O, charge 0; SMILES O
Reaction SMILES (left to right): CC1=CC2=C(C=C1C)N(C[C@H](O)[C@H](O)[C@H](O)COP(=O)([O-])OP(=O)([O-])OC[C@H]1O[C@@H](N3C=NC4=C3N=CN=C4N)[C@H](O)[C@@H]1O)C1=NC(=O)[N-]C(=O)C1=N2.[H]OO[H]>>CC1=CC2=C(N=C3C(=O)[N-]C(=O)N=C3N2C[C@H](O)[C@H](O)[C@H](O)COP(=O)([O-])OP(=O)([O-])OC[C@H]2O[C@@H](N3C=NC4=C3N=CN=C4N)[C@H](O)[C@@H]2O)C(O)=C1C.[H]O[H]
Status: approved, chemically balanced.

Enzymes curated in Swiss-Prot (1 proteins, 1 organisms):
- Gallus gallus (Chicken): AIFM2, Ferroptosis suppressor protein 1 (E1BR24; physiological direction left-to-right; experimental; PMID:37739943)

Literature: PMID:37739943
